Reaction: alpha-D-glucosamine 6-phosphate + H(+) = D-Glucosamine 1-phosphate
Mass and charge balanced.
Compounds:
- alpha-D-glucosamine 6-phosphate (MNXM1104065; chebi:75989), C6H13NO8P, charge -1, SMILES [NH3+][C@@H]1[C@@H](O)[C@H](O)[C@@H](COP(=O)([O-])[O-])O[C@@H]1O
- H(+) (MNXM1; mnx:PROTON), H, charge 1, SMILES [H+]
- D-Glucosamine 1-phosphate (MNXM1364051; biggM:gam1p), C6H14NO8P, charge 0, SMILES [NH3+]C1C(OP(=O)([O-])O)OC(CO)C(O)C1O

The same reaction in each source database:
- BiGG: D-Glucosamine 6-phosphate = D-Glucosamine 1-phosphate

Names: Phosphoglucosamine mutase; phosphoglucosamine mutase
EC numbers: 5.4.2.10 (phosphoglucosamine mutase)
Source identifiers: BiGG PGAMT
MetaNetX MNXR198503
